Hypoxia-Inducible Factors Signaling in Osteogenesis and Skeletal Repair
Hypoxia-Inducible Factors Signaling in Osteogenesis and Skeletal Repair. Qiuyue Qin, et al. Int J Mol Sci. 2022 Oct;23(19):11201. PMC9569554, F3

HIFs/EPO pathway. (A) Bone angiogenesis. HIF-2 can increase EPO production to up-regulate Ang-1 to promote angiogenesis. VEGF is a potent EPO inducer. (B) EPO phosphorylates the JAK/STAT signal transduction cascade in cells and induces differentiation of osteoblast progenitors and chondrogenesis. EPO can directly promote the differentiation of BMSCs and osteoclastogenesis and osteoblastogenesis. (C) HIF-2/EPO/FGF23 pathway. HIF-2 induces the production of EPO to regulate the regulation of calcium and phosphate metabolism on bone mineralization. FGF23 is also directly regulated by HIF-1.

Text mining of the figure suggests these Homo sapiens genes: EPOR, EPO, RUNX2, FGF23
